Pathway: dimethylallyl diphosphate biosynthesis
Organism: Agromyces mediolanus (Corynebacterium mediolanum)

Class: Isoprenoid biosynthesis

Sub-pathway: dimethylallyl diphosphate from isopentenyl diphosphate
Step 1 of 1: Isopentenyl-diphosphate Delta-isomerase, gene idi, UniProt Q8KP37, EC 5.3.3.2
  isopentenyl diphosphate = dimethylallyl diphosphate [RHEA:23284]
  Cofactors: Mg(2+), Mn(2+)
  Location: Cytoplasm
  Evidence for the pathway: by sequence model
